Comprehensive overview of the role of Clusterin on apoptosis-related events in cancer cells
The role of Clusterin in cancer metastasis. Mei Peng, et al. Cancer Manag Res. 2019;11:2405-2414. PMC6497892, F2

Comprehensive overview of the role of Clusterin on apoptosis-related events in cancer cells. (A) (black): Ionization Radiation, and DNA damage stimulated ATM-IGF-1–MAPK–CLU signaling pathway in the absence or presence of p53 (reference 33); (B) (green): Clusterin promotes TNF-α-induced activation of NF-κB and increases the expression of Bcl-2; (C) (red): Clusterin stabilized IκB, decreased transcription of the NF-κB target gene and up-modulated p53 protein; and (D) (yellow): Clusterin prevents cell death through stabilizing the association between Ku70 and Bax, thereby inhibiting the release of Cytochrome c from the mitochondria.

Automatic matches of the figure's words to Homo sapiens gene names (unchecked): AIR, IGF1, ATM, AR
Automatic matches of the figure's words to Mus musculus gene names (unchecked): Atm, Nfya, Nfyb, Nfyc, Bc1, Ar
